# cholesterol,NADPH:oxygen oxidoreductase (7,8 dehydrogenating)
KEGG reaction R11008

Equation
Cholesterol + Oxygen + NADPH + H+ <=> 7-Dehydrocholesterol + NADP+ + 2 H2O

Compounds
* H2O (C00001, H2O)
* NADPH (C00005, C21H30N7O17P3)
* NADP+ (C00006, C21H29N7O17P3)
* Oxygen (C00007, O2)
* H+ (C00080, H)
* Cholesterol (C00187, C27H46O)
* 7-Dehydrocholesterol (C01164, C27H44O)

Substrate-product pairs
* NADPH / NADP+ (RC00001)
* Cholesterol / 7-Dehydrocholesterol (RC00138)

Pathways
* Insect hormone biosynthesis (map00981)
* Metabolic pathways (map01100)

Enzymes
* cholesterol 7-desaturase (EC 1.14.19.21)

Orthologs
* cholesterol 7-desaturase (NVD, DAF36, K14938)

Cross-references
* RHEA: 45027
